Reaction: (1R,2R,4S)-limonene-1,2-diol + 2,6-dichloroindophenol = Reduced 2,6-Dichlorophenolindophenol + (1R,4S)-1-hydroxylimonen-2-one
Mass and charge balanced.
Compounds:
- (1R,2R,4S)-limonene-1,2-diol (MNXM2884; chebi:50244), C10H18O2, charge 0, SMILES C=C(C)[C@H]1CC[C@@](C)(O)[C@H](O)C1
- 2,6-dichloroindophenol (MNXM4271; chebi:945), C12H7Cl2NO2, charge 0, SMILES O=C1C(Cl)=CC(=NC2=CC=C(O)C=C2)C=C1Cl
- Reduced 2,6-Dichlorophenolindophenol (MNXM3706; chebi:179421), C12H9Cl2NO2, charge 0, SMILES OC1=CC=C(NC2=CC(Cl)=C(O)C(Cl)=C2)C=C1
- (1R,4S)-1-hydroxylimonen-2-one (MNXM734443; chebi:50245), C10H16O2, charge 0, SMILES C=C(C)[C@H]1CC[C@@](C)(O)C(=O)C1

The same reaction in each source database:
- ModelSEED: 2,6-dichloroindophenol + (1R,2R,4S)-Limonene-1,2-diol = H+ + Reduced 2,6-Dichlorophenolindophenol + (1R,4S)-1-Hydroxy-2-oxolimonene

Names: RXN-9411.c

Source identifiers: ModelSEED rxn25553
MetaNetX MNXR191767
